AP3B1: innate immunity interactions
Curated in InnateDB. Organism: Homo sapiens.

- AP3B1 interacts with POLR2F (transcriptional regulation; AP3B1 dna). chromatin immunoprecipitation assay, lymphocyte, Burkitt lymphoma cell line, PMID 23994473
- Phosphorylation of AP3B1 by ATM (phosphorylation reaction; ATM as enzyme, AP3B1 as enzyme target). in-gel kinase assay, PMID 10608806